# ovarian epithelial carcinoma

Organism: Homo sapiens
Source: PhosphoSitePlus disease-associated sites

Proteins with increased modification (6):
- EIF4EBP1 (eukaryotic translation initiation factor 4E binding protein 1): T37-p increased; T46-p increased; PMID 21276607
- MTOR (mechanistic target of rapamycin kinase): S2448-p increased; PMID 21276607
- PRKAA1 (protein kinase AMP-activated catalytic subunit alpha 1): T183-p increased (spheroids); PMID 26068970
- PTK2 (protein tyrosine kinase 2): Y397-p increased (High pY397 FAK is associated with improved overall survival); PMID 24655477
- RPS6KB1 (ribosomal protein S6 kinase B1): T412-p increased; PMID 21276607
- STK11 (serine/threonine kinase 11): S428-p increased (spheroids); PMID 26068970
